Caption: FimH, localized at the distal tips of type 1 pili, bind and cluster unspecified host receptors, possibly concentrated within lipid raft domains (green regions). This triggers a signaling cascade leading to localized rearrangements of F-actin (red), which in turn results in the envelopment and uptake of adherent UPEC. Once internalized, UPEC is trafficked into membrane-bound compartments. From here, undefined signals derived from the host environment (and possibly associated with the host cell differentiation state) trigger UPEC replication, resulting in the formation of intracellular bacterial communities (IBCs) and the eventual efflux of UPEC. Alternatively, UPEC enters a nonreplicating or viable but nonculturable (VBNC) state that can persist for days or weeks, possibly serving as a reservoir for subsequent recurrent acute infections. PIPs phosphoinositides.
Paper: Covert Operations of Uropathogenic Escherichia coli within the Urinary Tract. Jean M. Bower, et al. Traffic. ;6(1):18-31. PMC2523259, F2
Pathway figure: Covert Operations of Uropathogenic Escherichia coli within the Urinary Tract
